betainyl-CoA thioesterase
EC 3.1.2.33
Class: Hydrolases > Acting on ester bonds > Thioester hydrolases
Systematic name: betaine-CoA hydrolase
Also called: cdhB (gene name)

Reaction
- betaine-CoA + H2O = glycine betaine + CoA

Reactions in KEGG
- Betaine-CoA + H2O <=> Betaine + CoA (R13307)

Substrates
- betaine-CoA; H2O

Products
- glycine betaine; CoA

Comment
- The enzyme, characterized from the bacterium Pseudomonas aeruginosa, is involved in an L-carnitine degradation pathway.

Orthologs
- carnitine 3-dehydrogenase / betainyl-CoA thioesterase (K27497)
- betainyl-CoA thioesterase (cdhB, K27492)

History
- EC 3.1.2.33 created 2024

References
- Wargo MJ and Hogan DA. Identification of genes required for Pseudomonas aeruginosa carnitine catabolism. Microbiology 155:2411-9 (2009) PMID:19406895
- Bastard K et al. Revealing the hidden functional diversity of an enzyme family. Nat Chem Biol 10:42-9 (2014) PMID:24240508
